Galphaq, G protein alpha q subunit (Drosophila melanogaster)

Lipid-related gene in the LIPID MAPS Proteome Database (LMP008940). Gene ID 36384. UniProt P23625.

Synonyms: CG17759; dGaalpha; DGalphaq; DGalpha[[q]]; dgq; dGq; Dgq; DGq; dGqa-49b; dgqalpha; dGqalpha; DGqalpha; dGqalpha-3; dGqalpha-49b; dG[[alphaq]]; dG[[q]]alpha; Dmel\CG17759; DmGalpha[[q]]; Dromel_CG17759_galpha49b_mORF; G alpha 49B; G?q; Galpha; galpha49B; Galpha49b; Galpha49B; Galpha[[q]]; Gaq; Gq; Gqa-3; Gqalpha; Gqalphae; Gqalpha[[e]]; Gqalpha{e}; G[q]; G[[alphaq]]; G[[a]]q; G[[qalpha]]; G[[q]]; G[[q]]alpha; sast
Map Location: 49B8-49B9
Function: Guanine nucleotide-binding proteins (G proteins) are involved as modulators or transducers in various transmembrane signaling systems. Could be the transducin analog, an amplifier and one of the transducers of a visual impulse that performs the coupling between opsin and cGMP-phosphodiesterase. Could mediate a subset of olfactory and gustatory responses. {ECO:0000269 PubMed:2125225, ECO:0000269 PubMed:8524786}.
Similarity: Belongs to the G-alpha family. G(q) subfamily. {ECO:0000305}.
Tissue Specificity: Isoform D is expressed only in the retina and ocellus of the adult head. Isoform A is expressed in chemosensory cells of the olfactory and taste structures, including a subset of olfactory and gustatory neurons, and in cells of the central nervous system, including neurons in the lamina ganglionaris. {ECO:0000269 PubMed:2125225, ECO:0000269 PubMed:8524786}.
KEGG pathways: Phototransduction - fly
Reactome pathways: Acetylcholine regulates insulin secretion; ADP signalling through P2Y purinoceptor 1; Fatty Acids bound to GPR40 (FFAR1) regulate insulin secretion; Free fatty acids regulate insulin secretion; G alpha (q) signalling events; Gastrin-CREB signalling pathway via PKC and MAPK; GPCR downstream signaling; Hemostasis; Integration of energy metabolism; Metabolism; Platelet activation, signaling and aggregation; Regulation of insulin secretion; Signal amplification; Signaling by GPCR; Signal Transduction
GO function: G-protein beta/gamma-subunit complex binding (IBA); G-protein coupled receptor binding (IBA); GTPase activity (IMP); GTP binding (IEA); metal ion binding (IEA); signal transducer activity (IBA)
GO process: activation of phospholipase C activity (IGI); adenylate cyclase-modulating G-protein coupled receptor signaling pathway (IBA); axon midline choice point recognition (IMP); cellular response to carbon dioxide (IMP); endocytosis (IMP); flight behavior (IGI); metarhodopsin inactivation (IMP); mucosal immune response (IMP); negative regulation of compound eye retinal cell programmed cell death (IMP); phospholipase C-activating dopamine receptor signaling pathway (IBA); phototransduction (IDA); rhodopsin mediated signaling pathway (IMP); sensory perception of smell (IMP); stabilization of membrane potential (IGI); thermotaxis (IDA); visual perception (IEA)
GO component: heterotrimeric G-protein complex (ISS); inaD signaling complex (IDA); plasma membrane (IDA); rhabdomere (IDA)
Domains: G protein alpha subunit, helical insertion; Gprotein_alpha_Q; Guanine nucleotide binding protein (G-protein), alpha subunit; P-loop containing nucleoside triphosphate hydrolase